2,5-diamino-6-hydroxy-4-(5-phosphoribosylamino)-pyrimidine + H2O = 2,5,6-triamino-4-hydroxypyrimidine + D-ribose 5-phosphate
Rhea reaction RHEA:23436

Left side:
- 2,5-diamino-6-hydroxy-4-(5-phosphoribosylamino)-pyrimidine [2,5-diamino-4-hydroxy-6-(5-phosphonatoribosylamino)pyrimidine(2−)]: CHEBI:58614; formula C9H14N5O8P, charge -2; SMILES Nc1nc(O)c(N)c(N[C@@H]2O[C@H](COP(=O)([O-])[O-])[C@@H](O)[C@H]2O)n1
- H2O [water]: CHEBI:15377; formula H2O, charge 0; SMILES O
Right side:
- 2,5,6-triamino-4-hydroxypyrimidine: CHEBI:137796; formula C4H7N5O, charge 0; SMILES Nc1nc(N)c(N)c(O)n1
- D-ribose 5-phosphate [D-ribofuranose 5-phosphate(2−)]: CHEBI:78346; formula C5H9O8P, charge -2; SMILES O=P([O-])([O-])OC[C@H]1OC(O)[C@H](O)[C@@H]1O
Reaction SMILES (left to right): NC1=NC(N[C@@H]2O[C@H](COP(=O)([O-])[O-])[C@@H](O)[C@H]2O)=C(N)C(O)=N1.[H]O[H]>>NC1=NC(N)=C(N)C(O)=N1.O=P([O-])([O-])OC[C@H]1OC(O)[C@H](O)[C@@H]1O
Status: approved, chemically balanced.

Enzymes curated in Swiss-Prot (10 proteins, 10 organisms):
- Arabidopsis thaliana (Mouse-ear cress): PYRR, Riboflavin biosynthesis protein PYRR, chloroplastic (Q9STY4; experimental; PMID:25431972)
- Escherichia coli (strain K12): ybiA, N-glycosidase YbiA (P30176; experimental; PMID:25431972)
- Nostoc punctiforme (strain ATCC 29133 / PCC 73102): Npun_R5314, N-glycosidase Npun_R5314 (B2J4E5; experimental; PMID:25431972)
- Vibrio vulnificus (strain YJ016): VVA0006, Riboflavin biosynthesis protein VVA0006 (Q7MGG3; experimental; PMID:25431972)
- Zea mays (Maize): PYRR, Riboflavin biosynthesis protein PYRR, chloroplastic (K7WIZ6; experimental; PMID:25431972)
- Acanthamoeba polyphaga mimivirus (APMV): MIMI_R617, N-glycosidase R617 (Q5UR67; by similarity)
- Shigella boydii serotype 4 (strain Sb227): ybiA, N-glycosidase YbiA (Q323Z6; by similarity)
- Shigella flexneri: ybiA, N-glycosidase YbiA (Q83LU8; by similarity)
- Shigella flexneri serotype 5b (strain 8401): ybiA, N-glycosidase YbiA (Q0T6G3; by similarity)
- Shigella sonnei (strain Ss046): ybiA, N-glycosidase YbiA (Q3Z3Y7; by similarity)

Literature: PMID:25431972
